Data on one enzyme class from the literature (BRENDA)
Reaction: glycerol + NADP+ = D-glyceraldehyde + NADPH + H+
Natural substrates and products in Trichoderma reesei: D-glyceraldehyde + NADPH + H+ -> glycerol + NADP+ [Liepins 2006]; L-glyceraldehyde + NADPH + H+ -> glycerol + NADP+ (the activity with L-glyceraldehyde is only slightly lower compared to D-glyceraldehyde) [Liepins 2006]; no activity with NADH or glycerol. Very much reduced activity with dihydroxyacetone. No activity with C5 or C6 sugars (acetoin, D-ribose, D-xylose, and D-glucose) [Liepins 2006]
Substrates and products in Trichoderma reesei: diacetyl + NADPH + H+ -> ? [Liepins 2006]; dihydroxyacetone + NADPH + H+ -> ? [Liepins 2006]; glyoxal + NADPH + H+ -> ? [Liepins 2006]; methylglyoxal + NADPH + H+ -> ? [Liepins 2006]
Cofactors in Trichoderma reesei: NADPH (specific cofactor) [Liepins 2006]
KM in Trichoderma reesei: 0.4 mM for methylglyoxal (at pH 7.0 and 30°C) [Liepins 2006]; 0.9 mM for D-glyceraldehyde (at pH 7.0 and 30°C) [Liepins 2006]; 0.9 mM for diacetyl (at pH 7.0 and 30°C) [Liepins 2006]; 0.9 mM for L-glyceraldehyde (at pH 7.0 and 30°C) [Liepins 2006]; 2.4 mM for Glyoxal (at pH 7.0 and 30°C) [Liepins 2006]; 5.8 mM for dihydroxyacetone (at pH 7.0 and 30°C) [Liepins 2006]
Function in Trichoderma reesei: metabolism (the enzyme is active in pathways for sugar acid catabolism such as D-galacturonate catabolism) [Liepins 2006]
Subunits in Trichoderma reesei: x * 36232, calculated from amino acid sequence [Liepins 2006]
Molecular weight in Trichoderma reesei: 36232 Da (x * 36232, calculated from amino acid sequence) [Liepins 2006]
Cloning in Trichoderma reesei: expressed in Saccharomyces cerevisiae [Liepins 2006]
Purification in Trichoderma reesei: Ni-NTA column chromatography [Liepins 2006]
Natural substrates and products in Trichoderma reesei RUT C-30: D-glyceraldehyde + NADPH + H+ -> glycerol + NADP+ [Liepins 2006]; L-glyceraldehyde + NADPH + H+ -> glycerol + NADP+ (the activity with L-glyceraldehyde is only slightly lower compared to D-glyceraldehyde) [Liepins 2006]; no activity with NADH or glycerol. Very much reduced activity with dihydroxyacetone. No activity with C5 or C6 sugars (acetoin, D-ribose, D-xylose, and D-glucose) [Liepins 2006]
Substrates and products in Trichoderma reesei RUT C-30: glyoxal + NADPH + H+ -> ? [Liepins 2006]; methylglyoxal + NADPH + H+ -> ? [Liepins 2006]
Natural substrates and products in Aspergillus niger: L-glyceraldehyde + NADPH + H+ -> glycerol + NADP+ [Martens-Uzunova 2008]
Cofactors in Aspergillus niger: NADPH [Martens-Uzunova 2008]

Enzyme: EC 1.1.1.372: D/L-glyceraldehyde reductase.
Class: Oxidoreductases > Acting on the CH-OH group of donors > With NAD+ or NADP+ as acceptor
Synonyms: gaaD, gld1, L-glyceraldehyde reductase, NADP-dependent glycerol dehydrogenase
BRENDA pathways: degradation of sugar acids; lipid metabolism
KEGG pathways: Glycerolipid metabolism
MetaCyc pathways: D-galacturonate degradation IV; cytidine-5'-diphosphate-glycerol biosynthesis
Protein in Trichoderma reesei: gld1 (Q0GYU5) (synonym Trichoderma reesei) [Liepins 2006]
Names used in Trichoderma reesei: gld1 [Liepins 2006]; NADP-dependent glycerol dehydrogenase [Liepins 2006]
Protein in Trichoderma reesei RUT C-30: gld1 (Q0GYU5) (synonym Trichoderma reesei) [Liepins 2006]
Protein in Aspergillus niger: studied in [Martens-Uzunova 2008]
Names used in Aspergillus niger: gaaD [Martens-Uzunova 2008]; L-glyceraldehyde reductase [Martens-Uzunova 2008]

References:
[Liepins 2006] Liepins, J.; Kuorelahti, S.; Penttilae, M.; Richard, P. Enzymes for the NADPH-dependent reduction of dihydroxyacetone and D-glyceraldehyde and L-glyceraldehyde in the mould Hypocrea jecorina (2006), FEBS J., 273, 4229-4235.
[Martens-Uzunova 2008] Martens-Uzunova, E.S.; Schaap, P.J. An evolutionary conserved D-galacturonic acid metabolic pathway operates across filamentous fungi capable of pectin degradation (2008), Fungal Genet. Biol., 45, 1449-1457.